# complement component 7
KEGG ortholog K03996
Symbol: C7

[Pathways]
  Complement and coagulation cascades (map04610)
  Regulation of actin cytoskeleton (map04810)
  Prion disease (map05020)
  Coronavirus disease - COVID-19 (map05171)
  Systemic lupus erythematosus (map05322)

[Diseases]
  Late complement pathway defects (H00103)

[Genes in model organisms]
  Homo sapiens (human): C7
  Mus musculus (house mouse): C7
  Rattus norvegicus (rat): C7
  Danio rerio (zebrafish): c7bl, c7a, c7b

[References]
  Agah A et al. Isolation, characterization, and cloning of porcine complement component C7. J Immunol 165:1059-65 (2000) doi:10.4049/jimmunol.165.2.1059
